Automatic matches of the figure's words to Homo sapiens gene names (unchecked): PDE5A, NT5C2, SGCB, GUCY1A2, GUCY1A1, GUCY1B1, GUCY1B2, NOS1, NOS2, NOS3

Caption: Therapeutic approaches targeting the nitric oxide (NO) signalling pathway in pulmonary hypertension. Riociguat stimulates soluble guanylate cyclase (sGC) with a dual mode of action. When sufficient NO is present, riociguat acts in synergy with NO, but it can also stimulate sGC directly when NO is absent or scarce. Phosphodiesterase (PDE)-5 inhibitors act further downstream in the pathway, preventing degradation of cyclic guanosine monophosphate (cGMP). Thus, their efficacy depends on the presence of an intact NO/sGC/cGMP signalling pathway. NOS: NO synthase; GMP: guanosine monophosphate. Adapted from [] with permission from the publisher.
Paper: Riociguat: an upcoming therapy in chronic thromboembolic pulmonary hypertension?. N. H. Kim. Eur Respir Rev. 2010 Mar;19(115):68-71. PMC9491640, F1
Pathway figure: Riociguat: an upcoming therapy in chronic thromboembolic pulmonary hypertension?
